NEDD4: pathway-derived functional interactions
Reactome functional interaction network. Organism: Homo sapiens.

NEDD4 acts on [activation, same complex, shared input] ERBB4.
NEDD4 acts on [catalysis, same complex, shared input] RPS27A, UBA52, UBB, UBC.
NEDD4 acts on [catalysis] PTEN.
NEDD4 is acted on by [expression control] E2F1, GABPA.
NEDD4 is functionally linked, without direction, to [same complex, shared input] ISG15.
NEDD4 is functionally linked, without direction, to [same complex] GRB10.